DTX3L
Organism: Homo sapiens
Modification: monoubiquitination
Protein name: E3 ubiquitin-protein ligase DTX3L

Substrates and sites (the sources may list a subunit or partner of the modifying enzyme):
1. H4C14: Lys92 [SIGNOR; PMID 19818714]